PIGK, phosphatidylinositol glycan anchor biosynthesis, class K (Macaca mulatta)

Lipid-related gene in the LIPID MAPS Proteome Database (LMP014547). Gene ID 706143. UniProt F6V958.

Map Location: chromosome:1
KEGG pathways: Glycosylphosphatidylinositol(GPI)-anchor biosynthesis; Metabolic pathways
GO function: cysteine-type endopeptidase activity (IEA); GPI-anchor transamidase activity (IEA)
GO process: attachment of GPI anchor to protein (IEA)
GO component: GPI-anchor transamidase complex (IEA)
Domains: GPI-anchor transamidase; Peptidase C13, legumain